OSMR (Homo sapiens): relations recorded in Comparative Toxicogenomics Database
Pathway Commons computed the links between genes from records about chemicals. Many just mean that two genes share a chemical or a treatment in the cited papers.

OSMR has its expression controlled by EGF [PMID 24758408]; NOG [PMID 27188386]; PPARG [PMID 16197558].
OSMR is affected by 17beta-estradiol [PMID 19619570, 24758408]; 2,3,7,8-tetrachlorodibenzodioxine [PMID 19619570, 19770486, 34747641]; 2-palmitoylglycerol [PMID 37199045]; Copper [PMID 24690739, 30911355]; Glyphosate [PMID 31295307]; Lactic Acid [PMID 30851411]; Resveratrol [PMID 23557933]; aflatoxin B1 [PMID 19770486, 20106945, 21632981, 21641981, 25378103, 27153756]; all-trans-retinoic acid [PMID 21934132]; aristolochic acid A [PMID 33212167]; benzo[a]pyrene [PMID 20713471, 21632981, 21871943, 22228805, 26238291, 32234424]; benzo[a]pyrene diol epoxide I [PMID 19150397, 20018196]; bis(2-ethylhexyl) phthalate [PMID 31163220]; bisphenol A [PMID 25594700, 29275510, 30816183, 32145629, 32528016, 34947998]; cadmium atom [PMID 22562489]; caffeine [PMID 35688186]; chelator [PMID 30911355]; ciglitazone [PMID 16197558]; cyclosporin A [PMID 20106945, 25562108]; dicrotophos [PMID 28302478]; disulfiram [PMID 24690739]; dorsomorphin [PMID 27188386]; doxorubicin [PMID 29803840]; ethylparaben [PMID 37690743]; irinotecan [PMID 15956246].
OSMR is affected by lead(0) [PMID 28903495]; leflunomide [PMID 28988120]; methapyrilene [PMID 28935588]; methylmercury chloride [PMID 28001369]; nickel atom [PMID 12540486, 24768652, 25583101]; paracetamol [PMID 19420014, 21420995, 29067470]; phenylmercury acetate [PMID 26272509, 27188386]; sarin [PMID 19522546]; silicon dioxide [PMID 25895662]; tamoxifen [PMID 14699072]; urethane [PMID 28818685]; valproic acid [PMID 27188386].